Relations of Homo sapiens LINC02388 in Comparative Toxicogenomics Database, through Pathway Commons

LINC02388 is affected by Aflatoxin B2 alpha [PMID 30157460]; aflatoxin B1 [PMID 30157460].